3beta-Hydroxy-5alpha-pregnane-20-one (cpd11171) in ModelSEED biochemistry

formula C21H34O2, charge 0, mass 318.0; SMILES CC(=O)[C@H]1CC[C@H]2[C@@H]3CC[C@H]4C[C@@H](O)CC[C@]4(C)[C@H]3CC[C@]12C; InChIKey AURFZBICLPNKBZ-FZCSVUEKSA-N

Synonyms: (3beta,5alpha)-3-hydroxypregnan-20-one; 3-alpha-tetrahydroprogesterone; 3-beta-hydroxy-5-alpha-pregnane-20-one; 3beta-hydroxy-5a-pregnane-20-one; 3beta-hydroxy-5alpha-pregnan-20-one; 3beta-tetrahydroprogesterone; 5alpha-pregnan-3beta-ol-20-one; Allopregnanolone

KEGG C15484; MetaCyc 3-BETA-HYDROXY-5-ALPHA-PREGNANE-20-ONE; ChEBI 11909

Consumed in:
- NADP + 3beta-Hydroxy-5alpha-pregnane-20-one <=> NADPH + H+ + 5alpha-Pregnane-3,20-dione (rxn04936, EC 1.1.1.278)
- 3beta-Hydroxy-5alpha-pregnane-20-one + NAD-P-OR-NOP <=> H+ + 5alpha-Pregnane-3,20-dione + NADH-P-OR-NOP (rxn40705, EC 1.1.1.213)
- NAD + 3beta-Hydroxy-5alpha-pregnane-20-one <=> NADH + H+ + 5alpha-Pregnane-3,20-dione (rxn43181)
- O2 + 3beta-Hydroxy-5alpha-pregnane-20-one + Reduced flavin <=> H2O + H+ + Flavin + 17-hydroxyallopregnanolone (rxn59608)